RHEA:10976: 2-hydroxyquinoline 5,6-dioxygenase

Enzyme classification: EC 1.14.12.16, 2-hydroxyquinoline 5,6-dioxygenase
Equation: quinolin-2-ol + NADH + O2 + H(+) = 5,6-dihydroquinoline-2,5,6-triol + NAD(+)
Left side:
- quinolin-2-ol: CHEBI:16365; formula C9H7NO, charge 0; SMILES Oc1ccc2ccccc2n1
- NADH [NADH(2−)]: CHEBI:57945; formula C21H27N7O14P2, charge -2; SMILES NC(=O)C1=CN([C@@H]2O[C@H](COP(=O)([O-])OP(=O)([O-])OC[C@H]3O[C@@H](n4cnc5c(N)ncnc54)[C@H](O)[C@@H]3O)[C@@H](O)[C@H]2O)C=CC1
- O2 [dioxygen]: CHEBI:15379; formula O2, charge 0; SMILES O=O
- H(+) [hydron]: CHEBI:15378; formula H, charge 1; SMILES [H+]
Right side:
- 5,6-dihydroquinoline-2,5,6-triol: CHEBI:17244; formula C9H9NO3, charge 0; SMILES Oc1ccc2c(n1)C=CC(O)C2O
- NAD(+) [NAD(1−)]: CHEBI:57540; formula C21H26N7O14P2, charge -1; SMILES NC(=O)c1ccc[n+]([C@@H]2O[C@H](COP(=O)([O-])OP(=O)([O-])OC[C@H]3O[C@@H](n4cnc5c(N)ncnc54)[C@H](O)[C@@H]3O)[C@@H](O)[C@H]2O)c1
Reaction SMILES (left to right): OC1=NC2=C(C=CC=C2)C=C1.NC(=O)C1=CN([C@@H]2O[C@H](COP(=O)([O-])OP(=O)([O-])OC[C@H]3O[C@@H](N4C=NC5=C4N=CN=C5N)[C@H](O)[C@@H]3O)[C@@H](O)[C@H]2O)C=CC1.O=O.[H+]>>OC1=CC=C2C(=N1)C=CC(O)C2O.NC(=O)C1=CC=C[N+]([C@@H]2O[C@H](COP(=O)([O-])OP(=O)([O-])OC[C@H]3O[C@@H](N4C=NC5=C4N=CN=C5N)[C@H](O)[C@@H]3O)[C@@H](O)[C@H]2O)=C1
Status: approved, chemically balanced.
Gene Ontology function: GO:0018629 2-hydroxyquinoline 5,6-dioxygenase activity
Cross-references: MetaCyc 1.14.12.16-RXN; KEGG R05157

Literature: PMID:7556204
